Organism: Saccharomyces cerevisiae S288c
Source: YEASTRACT+
Targets: 3 genes: 0 with DNA binding evidence, 3 with expression evidence, 0 with both
Sign: positive means that the factor raises the gene's expression

RT-PCR - wt vs TF mutant (indirect evidence; Kim 2019, PMID 30476185). Strain S288c. Condition: 30 mM acetic acid (30 min). Genes positively regulated (1):
TPO2

Western blot - wt vs TF mutant (indirect evidence; Kim 2019, PMID 30476185). Strain S288c. Condition: log-phase growth; MM4 pH 4.0. Genes positively regulated (1):
HAA1

Western blot - wt vs TF mutant (indirect evidence; Kim 2019, PMID 30476185). Strain S288c. Condition: 30 mM acetic acid (30 min). Genes positively regulated (1):
HAA1

lacZ - wt vs TF mutant (indirect evidence; Simpson-Lavy 2019, PMID 31019232). Strain S288c. Condition: 2% ethanol (3H). Genes positively regulated (1):
ADH2

Regulon: MSN5 regulon
Systematic name: YDR335W
Product: karyopherin MSN5
